# TSFM
Organism: Homo sapiens
Identifier: P43897
Protein name: Elongation factor Ts, mitochondrial

Regulation collected from pathway and interaction resources:
CTCF (Transcriptional repressor CTCF) induces transcription of TSFM [DoRothEA-A, ENCODE-proximal, HOCOMOCO, JASPAR, ORegAnno, PAZAR, DoRothEA confidence A; PMID 22951020]
HIF1A (Hypoxia-inducible factor 1-alpha) regulates transcription of TSFM [HTRIdb; PMID 19828020]
MYC (Myc proto-oncogene protein) induces transcription of TSFM [HTRI, HTRIdb, DoRothEA confidence D; PMID 12747840]
Binding partners, no direction known: CEP70 [HINT, HuRI, IntAct; PMID 25910212, 32296183]; RALBP1 [HINT, HuRI, IntAct; PMID 25910212, 32296183]

Intercellular roles and location: intracellular